AMP biosynthesis via salvage pathway in Coxiella burnetii (strain Dugway 5J108-111)

Class: Purine metabolism

Sub-pathway: AMP from ADP
Step 1 of 1: Adenylate kinase, gene adk (CBUD_1620), UniProt A9KED8, EC 2.7.4.3
  AMP + ATP = 2 ADP [RHEA:12973]
  Location: Cytoplasm
  Function: Catalyzes the reversible transfer of the terminal phosphate group between ATP and AMP. Plays an important role in cellular energy homeostasis and in adenine nucleotide metabolism.
  Evidence for the pathway: by sequence model
